DDI1
Organism: Homo sapiens
Identifier: Q8WTU0
Protein name: Protein DDI1 homolog 1

Regulation collected from pathway and interaction resources:
Binding partners, no direction known: CCL28 [HuRI, IntAct; PMID 21516116, 25416956, 31515488, 32296183]; CYGB [HuRI, IntAct; PMID 25416956, 32296183]; DVL2 [HPRD, SPIKE; PMID 16189514, 17145710]; KLHL42 [HuRI, IntAct; PMID 25416956, 32296183]

Intercellular roles and location: intracellular